Ligand: saxitoxin
Type: natural product

Targets:
- Nav1.1 [SCN1A] (channel blocker, pore blocker, family selective; human)
- Nav1.2 [Scn2a] (channel blocker, pore blocker, family selective; pIC50 8.8; rat; PMID 15815630)
- Nav1.3 [SCN3A] (channel blocker, pore blocker, family selective; human)
- Nav1.4 [Scn4a] (channel blocker, pore blocker, family selective; pIC50 8.4; rat; PMID 11159437)
- Nav1.5 [Scn5a] (channel blocker, pore blocker, family selective; pKd 7.4; rat; PMID 8967455, 2175715)
- Nav1.6 [SCN8A] (channel blocker, pore blocker, family selective; human)
- Nav1.7 [SCN9A] (channel blocker, pore blocker, family selective; pIC50 6.2; human; PMID 23077250)